SYNCRIP (synaptotagmin binding, cytoplasmic RNA interacting protein)
Signalling relations curated in SPIKE. Organism: Homo sapiens.

Upstream: ATM regulates (effect not stated) SYNCRIP by phosphorylation [Matsuoka 2007, PMID 17525332]
Upstream: MYC activates (+) SYNCRIP by transcription regulation. MYC putative target genes [Zeller 2006, PMID 17093053]
Interacts with: SYT4 (IP) [PMID 16189514]; SF3A2 [PMID 17332742]; PRMT8 (Y2H) [PMID 19060904]; SMN1 (IP) [PMID 16189514]; LOC440264 (Y2H) [PMID 12674497]; IKBKE (Y2H) [PMID 17145710, 17353931]; HNRNPD (Y2H) [PMID 17145710]; NUP43 (Y2H) [PMID 12674497]; PRKRA (Y2H) [PMID 17145710, 17353931]; CNBP (Y2H) [PMID 17145710, 17353931]; PUF60 (IP) [PMID 17353931]; STK24 (Y2H) [PMID 17145710, 17353931]; TP63 (IP) [PMID 20085233]; HABP4 (Y2H) [PMID 19523114]; DBP [PMID 15140983]; VCL (IP) [PMID 16189514]; UBXN2B (Y2H) [PMID 12674497]; PSMC5 (Y2H) [PMID 12674497]; HLA-B (Y2H) [PMID 17145710, 17353931]; RAX (IP) [PMID 17353931]; H2AX (IP) [PMID 20000738]; PRKAB1 (Y2H) [PMID 17145710, 17353931]